HIS4 (SGD:S000000535)
Organism: Saccharomyces cerevisiae S288C
Type: Gene Ontology causal activity model

Annotated activities:
- HIS4 has histidinol dehydrogenase activity [direct assay: PMID 379004]
- HIS4 acts in L-histidine biosynthetic process [mutant phenotype: PMID 14190241]
- HIS4 has phosphoribosyl-AMP cyclohydrolase activity [direct assay: PMID 379004]
- HIS4 has phosphoribosyl-ATP diphosphatase activity [direct assay: PMID 379004]
- HIS4 has zinc ion binding [automatically integrated combinatorial: PMID 30358795]
Other statements:
- HIS4 (located in cytoplasm) [high throughput direct assay: PMID 14562095]